H1f10 (MGI:MGI:2685307)
GO-CAM causal activity model. Organism: Mus musculus.

Annotated activities:
- H1f10 has protein binding; input Rrp1b [PMID 19710015]